Pathway figure: Genome-wide CRISPR/Cas9 screen for positive regulators of SL biosynthesis
Paper: A genome-wide CRISPR/Cas9 screen reveals that the aryl hydrocarbon receptor stimulates sphingolipid levels. Saurav Majumder, et al. J Biol Chem. 2020 Mar 27;295(13):4341-4349. PMC7105297, F1
Text mining of the figure suggests these Homo sapiens genes: SPTLC2, SPTSSA, SPTLC1, A4GALT, KDSR, UGCG, GOLPH3, TM9SF2, ARPC3, ACTR2, AHR, CERS2, ACTR3, ARPC4, UGP2, VPS53, TMEM165, NCKAP1

Caption: Genome-wide CRISPR/Cas9 screen for positive regulators of SL biosynthesis. A, schematic showing SL biosynthetic pathway leading to the production of Gb3. Genes required for the pathway are shown in green. B, cell viabilities of WT HeLa cells (control) and SPTLC1 KO HeLa cells with or without Shiga toxin (2 ng/ml) treatment for 72 h. Data are expressed as mean ± S.D. (error bars) (n = 3). C, representative immunoblot analysis of SPTLC1 protein expression in WT (control) and SPTLC1 KO HeLa cells. β-Actin was used as a loading control. D, flow cytometry analysis of WT (control) and SPTLC1 KO HeLa cells stained with anti-CD77 antibody. Left, representative dot plot of cell-surface expression of Gb3. Right, quantification of Gb3 expression (mean ± S.D.; n = 3). Unpaired t test was used: **, p ≤ 0.01; ***, p ≤ 0.001. E, schematic representation of the genome-wide CRISPR/Cas9 screening strategy undertaken to identify genes required for Shiga toxin resistance in HeLa cells. F, scatterplot showing the ranking of positively selected genes from MAGeCK analysis. The x axis indicates positive ranking of individual genes, and the y axis indicates −log10 values of corresponding robust ranking aggregation (RRA) score. The 20 top-ranking genes are highlighted and labeled. Inset, scatterplot showing log -fold change for all of the genes. Genes involved in the SL biosynthetic pathway that show positive log -fold change in the toxin-resistant group are highlighted in green. AHR is highlighted in red.
